Pathway figure: Classical model of G1–S transition regulated by cyclins and cyclin-dependent kinases (CDK)
Paper: CDK4/6 inhibitors in lung cancer: current practice and future directions. Shuoshuo Lv, et al. Eur Respir Rev. 2024 Jan 31;33(171). PMC10865100, F1
Text mining of the figure suggests these Homo sapiens genes: STAT3, CDK2, MTOR, CDK4, CDK6, TGFBI, CDK1

Caption: Classical model of G1–S transition regulated by cyclins and cyclin-dependent kinases (CDK). The cyclin D–CDK4/6 complex can be activated through Janus kinase–signal transducer and activator of transcription (STAT), phosphatidylinositol 3-kinase (PI3K)–protein kinase B (AKT), and Ras–Raf–extracellular signal-regulated protein kinases (ERK) signalling pathways, and is regulated by P16INK4A inhibition. Furthermore, CDK inactivation can be mediated through P21CIP1 via the P53 signalling pathway. Generally, inhibition of CDK4/6 and CDK2 leads to lower phosphorylation of retinoblastoma (RB), which in turn inhibits the expression of early region 2 (E2F) target genes. CDK2 is activated in the G1 phase with a rise in late-stage E-type cyclin levels, leading to overphosphorylation and deactivation of RB. Overphosphorylated RB is released from E2F, resulting in increased transcription of E2F target genes, which is necessary for the cell to enter the S phase. mTOR: mammalian target of rapamycin; TGF: transforming growth factor
